alpha-L-fucopyranose (cpd22637) in ModelSEED biochemistry

formula C6H12O5, charge 0, mass 164.0; SMILES C[C@@H]1O[C@@H](O)[C@@H](O)[C@H](O)[C@@H]1O; InChIKey SHZGCJCMOBCMKK-SXUWKVJYSA-N

Synonyms: 6-deoxy-alpha-L-galactopyranose; ALPHA-L-FUCOSE; WURCS=2.0/1,1,0/[a1221m-1a_1-5]/1/; alpha-L-Fuc; alpha-L-fucose

MetaCyc CPD-10329; ChEBI 42548

Formed in:
- H2O + Immunoglobulin-G-Glycopeptides <=> alpha-L-fucopyranose + Immunoglobulin-G-Glycopeptides-fragments (rxn17908, EC 3.2.1.127)
- H2O [inside] + ATP [inside] + alpha-L-fucopyranose [outside] => ADP [inside] + Phosphate [inside] + H+ [inside] + alpha-L-fucopyranose [inside] (rxn18368, EC 3.6.3.17)
- alpha-L-fucopyranose [outside] <=> alpha-L-fucopyranose [inside] (rxn29385)
- H+ [outside] + alpha-L-fucopyranose [outside] <=> H+ [inside] + alpha-L-fucopyranose [inside] (rxn29558)
Consumed in:
- alpha-L-fucopyranose <=> beta-L-fucopyranose (rxn26305, EC 5.1.3.-, 5.1.3.29)
- alpha-L-fucopyranose <=> L-Fuculose (rxn48181, EC 5.3.1.25)